2-(hydroxyamino)-3-methylpentanoate (cpd22624) in ModelSEED biochemistry

formula C6H12NO3, charge -1, mass 147.0; SMILES CC[C@H](C)[C@H](NO)C(=O)[O-]; InChIKey YEGAKLYOVHUQIJ-WHFBIAKZSA-M

Synonyms: (2S,3S)-2-(hydroxyamino)-3-methylpentanoate; N-hydroxy-L-isoleucine; N-Hydroxy-L-isoleucine; N-hydroxy-L-isoleucinate; N-hydroxy-L-isoleucine anion; N-hydroxy-L-isoleucine(1-)

KEGG C20310; MetaCyc CPD-10271; ChEBI 61131

Formed in:
- NADPH + O2 + L-Isoleucine => H2O + NADP + 2-(hydroxyamino)-3-methylpentanoate (rxn25721)
- O2 + L-Isoleucine + Reduced flavin <=> H2O + 2 H+ + Flavin + 2-(hydroxyamino)-3-methylpentanoate (rxn45268)
- O2 + L-Isoleucine + reduced [NADPH--hemoprotein reductase] <=> H2O + 2 H+ + 2-(hydroxyamino)-3-methylpentanoate + oxidized [NADPH--hemoprotein reductase] (rxn49958)
Consumed in:
- NADPH + O2 + H+ + 2-(hydroxyamino)-3-methylpentanoate => H2O + NADP + N,N-dihydroxy-L-isoleucine (rxn25725)
- O2 + Reduced flavin + 2-(hydroxyamino)-3-methylpentanoate <=> H2O + H+ + Flavin + N,N-dihydroxy-L-isoleucine (rxn41726)
- O2 + 2-(hydroxyamino)-3-methylpentanoate + reduced [NADPH--hemoprotein reductase] <=> H2O + H+ + N,N-dihydroxy-L-isoleucine + oxidized [NADPH--hemoprotein reductase] (rxn49959)